Organism: Homo sapiens
Source: OmniPath curated transcription factor targets

Targets, with the resources that list them (2):
- MSMB (microseminoprotein beta): TRRUST; PMID 15937477
- PMP22 (peripheral myelin protein 22): TRRUST; PMID 15937477

Transcription factor: CNOT8 (CCR4-NOT transcription complex subunit 8)
